Acetone Degradation

ModelSEED biochemistry holds 8 reactions in this class.

Broader classes: Fatty Acid and Lipid Degradation; Degradation/Utilization/Assimilation

Pathways whose reactions all fall in this class (3):
- acetone degradation I (to methylglyoxal) (6 reactions)
- acetone degradation II (to acetoacetate) (2 reactions)
- acetone degradation III (to propane-1,2-diol) (5 reactions)